DGKQ (Homo sapiens): relations recorded in HumanCyc
Pathway Commons derived these pairs by rule from the database's reactions. Any PMIDs belong to those reactions, and may not test the pair.

DGKQ catalyses a step that follows the step catalysed by CEL; LIPC; LIPE [PMID 8812477]; LIPF; LIPG; LPL [PMID 1969408]; PLCB1 [PMID 1333955, 1374290, 1376928, 1599430, 1644792, 1705565 and 24 more]; PLCB2 [PMID 1333955, 1374290, 1376928, 1599430, 1644792, 1705565 and 24 more]; PLCB3 [PMID 1333955, 1374290, 1376928, 1599430, 1644792, 1705565 and 40 more]; PLCB4 [PMID 1333955, 1644792, 2167438, 2175712, 2550068, 2841328 and 32 more]; PLCD1 [PMID 1333955, 1644792, 2167438, 2175712, 2550068, 2841328 and 33 more]; PLCD3 [PMID 1333955, 1644792, 2167438, 2175712, 2550068, 2841328 and 32 more]; PLCD4 [PMID 1644792, 2167438, 7607669, 7612006, 7633416, 7789993 and 16 more]; PLCE1 [PMID 1333955, 1644792, 2167438, 2175712, 2550068, 2841328 and 32 more]; PLCG1 [PMID 1333955, 1644792, 2167438, 2175712, 2550068, 2841328 and 32 more]; PLCG2 [PMID 1333955, 1374290, 1376928, 1599430, 1644792, 1705565 and 41 more]; PLCH1 [PMID 1333955, 1644792, 2167438, 2175712, 2550068, 2841328 and 32 more]; PLCH2 [PMID 1333955, 1644792, 2167438, 2175712, 2550068, 2841328 and 32 more]; PLCZ1 [PMID 1333955, 1644792, 2167438, 2175712, 2550068, 2841328 and 32 more]; PNLIP [PMID 10769148]; PNLIPRP2; PNLIPRP3; PNPLA2; PNPLA3; PNPLA4.
DGKQ catalyses a step that follows the step catalysed by SAMD8; SGMS1 [PMID 14685263, 17449912]; SGMS2 [PMID 2175712, 4339164, 4817756, 8626548, 11080611, 14685263 and 5 more].
DGKQ catalyses a step that precedes the step catalysed by CDS1 [PMID 9115637]; CDS2 [PMID 9889000]; PCNA [PMID 9889000]; PROKR2 [PMID 9889000]; TMEM230 [PMID 9889000].
DGKQ controls consumption of 1,2-diacyl-sn-glycerol [PMID 2175712, 8626548, 11080611, 18062770].
DGKQ controls production of 1,2-diacyl-sn-glycerol 3-phosphate [PMID 2175712, 8626548, 11080611, 18062770].